Spheroidene biosynthesis in Rubrivivax gelatinosus (Rhodocyclus gelatinosus) (Rhodopseudomonas gelatinosa)

Class: Carotenoid biosynthesis

Member: Spheroidene monooxygenase, gene crtA, UniProt Q83YH3, EC 1.14.15.9
  spheroidene + 4 reduced [2Fe-2S]-[ferredoxin] + 2 O2 + 4 H(+) => spheroiden-2-one + 4 oxidized [2Fe-2S]-[ferredoxin] + 3 H2O [RHEA:33027] PMID:19136077
  spirilloxanthin + 4 reduced [2Fe-2S]-[ferredoxin] + 2 O2 + 4 H(+) => 2-oxospirilloxanthin + 4 oxidized [2Fe-2S]-[ferredoxin] + 3 H2O [RHEA:33039] PMID:19136077
  2-oxospirilloxanthin + 4 reduced [2Fe-2S]-[ferredoxin] + 2 O2 + 4 H(+) => 2,2'-dioxospirilloxanthin + 4 oxidized [2Fe-2S]-[ferredoxin] + 3 H2O [RHEA:33035] PMID:19136077
  spheroidene + 2 reduced [2Fe-2S]-[ferredoxin] + O2 + 2 H(+) => 2-hydroxyspheroidene + 2 oxidized [2Fe-2S]-[ferredoxin] + H2O [RHEA:49328] PMID:19136077
  2-hydroxyspheroidene + 2 reduced [2Fe-2S]-[ferredoxin] + O2 + 2 H(+) => 2,2-dihydroxyspheroidene + 2 oxidized [2Fe-2S]-[ferredoxin] + H2O [RHEA:49332] PMID:19136077
  2,2-dihydroxyspheroidene => spheroiden-2-one + H2O [RHEA:49336] PMID:19136077
  spirilloxanthin + 2 reduced [2Fe-2S]-[ferredoxin] + O2 + 2 H(+) => 2-hydroxyspirilloxanthin + 2 oxidized [2Fe-2S]-[ferredoxin] + H2O [RHEA:49340] PMID:19136077
  2-hydroxyspirilloxanthin + 2 reduced [2Fe-2S]-[ferredoxin] + O2 + 2 H(+) => 2,2-dihydroxyspirilloxanthin + 2 oxidized [2Fe-2S]-[ferredoxin] + H2O [RHEA:49344] PMID:19136077
  2,2-dihydroxyspirilloxanthin => 2-oxospirilloxanthin + H2O [RHEA:49348] PMID:19136077
  2-oxospirilloxanthin + 2 reduced [2Fe-2S]-[ferredoxin] + O2 + 2 H(+) => 2'-hydroxy-2-oxospirilloxanthin + 2 oxidized [2Fe-2S]-[ferredoxin] + H2O [RHEA:49352] PMID:19136077
  2'-hydroxy-2-oxospirilloxanthin + 2 reduced [2Fe-2S]-[ferredoxin] + O2 + 2 H(+) => 2',2'-dihydroxy-2-oxospirilloxanthin + 2 oxidized [2Fe-2S]-[ferredoxin] + H2O [RHEA:49356] PMID:19136077
  2',2'-dihydroxy-2-oxospirilloxanthin => 2,2'-dioxospirilloxanthin + H2O [RHEA:49360] PMID:19136077
  Cofactors: heme
  Evidence for the pathway: curator inference (PMID:12664193, PMID:19136077)
Member: Acyclic carotenoid 1,2-hydratase, gene crtC, UniProt P95619, EC 4.2.1.131
  rhodopin = all-trans-lycopene + H2O [RHEA:31607] PMID:12745254, PMID:21590288
  1,1'-dihydroxy-1,1',2,2'-tetrahydrolycopene = rhodopin + H2O [RHEA:31611] PMID:12745254, PMID:21590288
  1-hydroxy-all-trans-1,2-dihydro-neurosporene = all-trans-neurosporene + H2O [RHEA:54220] PMID:12745254, PMID:21590288
  1,1'-dihydroxy-1,1',2,2'-tetrahydroneurosporene = 1-hydroxy-all-trans-1,2-dihydro-neurosporene + H2O [RHEA:54148] PMID:12745254, PMID:21590288
  Location: Cell membrane
  Function: Involved in the biosynthesis of carotenoids spheroidene and spirilloxanthin. Catalyzes the hydration of neurosporene to the corresponding hydroxylated carotenoids 1-HO-neurosporene and 1,1'-(HO)2-neurosporene and that of lycopene to 1-HO-lycopene and 1,1'-(HO)2-lycopene. Can also act on demethylspheroidene, spheroidene, 1-HO-3,4-didehydrolycopene and geranylgeraniol.
Member: Hydroxyneurosporene desaturase, gene crtD, UniProt Q9JPB5, EC 1.3.99.27
  rhodopin + A = (3E)-3,4-didehydrorhodopin + AH2 [RHEA:30919] PMID:10880364
  Function: Catalyzes the introduction of C-3,4 double bonds into 1-hydroxyneurosporene (1-HO-Neu) to yield demethylspheroidene (DMS). The preferred substrates are 1-hydroxy-neurosporene, 1-hydroxy-lycopene and 1,1-dihydroxyneurosporene, however the 3,4-didehydrolycopene derivatives such as 1,1-dihydroxy-3,4-didehydrolycopene, 1-methoxy-1-hydroxy-3,4-didehydrolycopene and 1-hydroxy-3,4-didehydrolycopene are also efficiently converted. 1-HO-carotene derivatives can be also used.
